rsph9 (ZFIN:ZDB-GENE-051120-129)
GO-CAM causal activity model. Organism: Danio rerio.

Annotated activities:
- rsph9 acts causally upstream of or within cilium movement [mutant phenotype: PMID 27687975]
- rsph9 acts causally upstream of or within cilium assembly [mutant phenotype: PMID 27687975]
- rsph9 has no recorded molecular function [no data found: GO_REF:0000015]
- rsph9 acts causally upstream of or within axoneme assembly [mutant phenotype: PMID 27687975]
Other statements:
- rsph9 (located in axoneme) [direct assay: PMID 27687975]
- rsph9 (located in cilium) [direct assay: PMID 27687975]
- rsph9 (located in kinocilium) [direct assay: PMID 27687975]